Sabinene hydrate
KEGG compound C02462

[Properties]
- Formula: C10H18O
- Exact mass: 154.1358
- Mol weight: 154.25

[Reactions]
- Geranyl diphosphate + H2O <=> Sabinene hydrate + Diphosphate (R02006, EC 4.2.3.11)

[Pathways]
- Monoterpenoid biosynthesis (map00902)
- Biosynthesis of terpenoids and steroids (map01062)
- Metabolic pathways (map01100)
- Biosynthesis of secondary metabolites (map01110)

[Classification]
- Lipids > PR  Prenol lipids > PR01 Isoprenoids > PR0102 C10 isoprenoids (monoterpenes) > PR010212 Bicyclic monoterpenoids
- Phytochemical compounds > Terpenoids > Monoterpenoids (C10) > Cyclic monoterpenes

[Cross-references]
- CAS: 15537-55-0
- PubChem: 5479
- ChEBI: 16377
- LIPIDMAPS: LMPR0102120006
- KNApSAcK: C00000830
- J-GLOBAL: J321.027H
